One subsystem of OptFlux repository model iMH805_775, a genome-scale metabolic model of Saccharomyces cerevisiae: 77 reactions.

- 2 Acetyl-CoA <=> Acetoacetyl-CoA + CoA in the cytoplasm. acetyl-CoA C-acetyltransferase (EC 2.3.1.9), no gene assigned.
- 2 Acetyl-CoA <=> Acetoacetyl-CoA + CoA in the mitochondrion. acetyl-CoA C-acetyltransferase, mitochondrial (EC 2.3.1.9), no gene assigned.
- Acetyl-CoA + ATP + Bicarbonate <=> ADP + H+ + Malonyl-CoA + Phosphate in the cytoplasm. acetyl-CoA carboxylase, reaction (EC 6.4.1.2), no gene assigned.
- 3 H+ + Malonyl-CoA + 2 NADPH + octanoate (n-C8:0) <=> CO2 + CoA + Decanoate (n-C10:0) + H2O + 2 NADP+ in the cytoplasm. fatty acid synthase (n-C10:0) (EC 2.3.1.86), no gene assigned.
- Decanoate (n-C10:0) + 3 H+ + Malonyl-CoA + 2 NADPH <=> CO2 + CoA + Dodecanoate (n-C12:0) + H2O + 2 NADP+ in the cytoplasm. fatty acid synthase (n-C12:0) (EC 2.3.1.86), no gene assigned.
- Dodecanoyl-ACP (n-C12:0ACP) + H2O <=> acyl carrier protein + Dodecanoate (n-C12:0) + H+ in the cytoplasm. fatty-acyl-ACP hydrolase (EC 2.3.1.86), no gene assigned.
- acyl carrier protein + Acetyl-CoA <=> Acetyl-ACP + CoA in the cytoplasm. Acetyl-CoA ACP transacylase (EC 2.3.1.86), no gene assigned.
- H2O + Myristoyl-ACP (n-C14:0ACP) <=> acyl carrier protein + H+ + tetradecanoate (n-C14:0) in the cytoplasm. fatty-acyl-ACP hydrolase (EC 2.3.1.86), no gene assigned.
- H2O + cis-tetradec-7-enoyl-[acyl-carrier protein] (n-C14:1) <=> acyl carrier protein + H+ + tetradecenoate (n-C14:1) in the cytoplasm. fatty-acyl-ACP hydrolase (EC 2.3.1.86), no gene assigned.
- H2O + Palmitoyl-ACP (n-C16:0ACP) <=> acyl carrier protein + H+ + Hexadecanoate (n-C16:0) in the cytoplasm. fatty-acyl-ACP hydrolase (EC 2.3.1.86), no gene assigned.
- H2O + cis-hexadec-9-enoyl-[acyl-carrier protein] (n-C16:1) <=> acyl carrier protein + H+ + Hexadecenoate (n-C16:1) in the cytoplasm. fatty-acyl-ACP hydrolase (EC 2.3.1.86), no gene assigned.
- H2O + Octadecanoyl-ACP (n-C18:0ACP) <=> acyl carrier protein + H+ + octadecanoate (n-C18:0) in the cytoplasm. fatty-acyl-ACP hydrolase (EC 2.3.1.86), no gene assigned.
- H2O + cis-octadec-11-enoyl-[acyl-carrier protein] (n-C18:1) <=> acyl carrier protein + H+ + octadecenoate (n-C18:1) in the cytoplasm. fatty-acyl-ACP hydrolase (EC 2.3.1.86), no gene assigned.
- H2O + Octadecynoyl-ACP (n-C18:2ACP) <=> acyl carrier protein + H+ + octadecadienoate (n-C18:2) in the cytoplasm. fatty-acyl-ACP hydrolase (EC 2.3.1.86), no gene assigned.
- acyl carrier protein + Malonyl-CoA <=> CoA + Malonyl-[acyl-carrier protein] in the cytoplasm. Malonyl-CoA-ACP transacylase (EC 2.3.1.86), no gene assigned.
- ATP + CoA + octadecadienoate (n-C18:2) <=> AMP + Octadecynoyl-CoA (n-C18:2CoA) + Diphosphate in the cytoplasm. fatty-acid--CoA ligase (octadecynoate) (EC 6.2.1.3), no gene assigned.
- H+ + NADPH + O2 + Octadecenoyl-CoA (n-C18:1CoA) <=> 2 H2O + NADP+ + Octadecynoyl-CoA (n-C18:2CoA) in the cytoplasm. Oleoyl-CoA desaturase (n-C18:1CoA -> n-C18:2CoA), no gene assigned.
- ATP + CoA + octadecadienoate (n-C18:2) <=> AMP + Octadecynoyl-CoA (n-C18:2CoA) + Diphosphate in the cytoplasm. fatty-acid--CoA ligase (octadecynoate) (EC 6.2.1.3), no gene assigned.
- ATP + CoA + octadecadienoate (n-C18:2) <=> AMP + Octadecynoyl-CoA (n-C18:2CoA) + Diphosphate in the cytoplasm. fatty-acid--CoA ligase (octadecynoate) (EC 6.2.1.3), no gene assigned.
- ATP + CoA + octadecenoate (n-C18:1) <=> AMP + Octadecenoyl-CoA (n-C18:1CoA) + Diphosphate in the cytoplasm. fatty-acid--CoA ligase (octadecenoate) (EC 6.2.1.3), no gene assigned.
- H+ + NADPH + O2 + Stearoyl-CoA (n-C18:0CoA) <=> 2 H2O + NADP+ + Octadecenoyl-CoA (n-C18:1CoA) in the cytoplasm. stearoyl-CoA desaturase (n-C18:0CoA -> n-C18:1CoA) (EC 1.14.19.1), no gene assigned.
- ATP + CoA + octadecenoate (n-C18:1) <=> AMP + Octadecenoyl-CoA (n-C18:1CoA) + Diphosphate in the cytoplasm. fatty-acid--CoA ligase (octadecenoate) (EC 6.2.1.3), no gene assigned.
- ATP + CoA + octadecenoate (n-C18:1) <=> AMP + Octadecenoyl-CoA (n-C18:1CoA) + Diphosphate in the cytoplasm. fatty-acid--CoA ligase (octadecenoate) (EC 6.2.1.3), no gene assigned.
- 4 H+ + Hexadecanoate (n-C16:0) + Malonyl-CoA + 3 NADPH + O2 <=> CO2 + CoA + 3 H2O + 3 NADP+ + octadecenoate (n-C18:1) in the cytoplasm. fatty acid synthase (n-C18:1), no gene assigned. PMID 10850979.
- ATP + CoA + octadecanoate (n-C18:0) <=> AMP + Diphosphate + Stearoyl-CoA (n-C18:0CoA) in the cytoplasm. fatty-acid--CoA ligase (octadecanoate) (EC 6.2.1.3), no gene assigned.
- 3 H+ + Malonyl-CoA + 2 NADPH + Palmitoyl-CoA (n-C16:0CoA) <=> CO2 + CoA + H2O + 2 NADP+ + Stearoyl-CoA (n-C18:0CoA) in the cytoplasm. fatty-acyl-CoA synthase (n-C18:0CoA) (EC 2.3.1.86), no gene assigned.
- ATP + CoA + octadecanoate (n-C18:0) <=> AMP + Diphosphate + Stearoyl-CoA (n-C18:0CoA) in the cytoplasm. fatty-acid--CoA ligase (octadecanoate) (EC 6.2.1.3), no gene assigned.
- ATP + CoA + octadecanoate (n-C18:0) <=> AMP + Diphosphate + Stearoyl-CoA (n-C18:0CoA) in the cytoplasm. fatty-acid--CoA ligase (octadecanoate) (EC 6.2.1.3), no gene assigned.
- 3 H+ + Hexadecanoate (n-C16:0) + Malonyl-CoA + 2 NADPH <=> CO2 + CoA + H2O + 2 NADP+ + octadecanoate (n-C18:0) in the cytoplasm. fatty acid synthase (n-C18:0) (EC 2.3.1.86), no gene assigned.
- 9 H+ + 3 Malonyl-CoA + 6 NADPH + octadecanoate (n-C18:0) <=> 3 CO2 + 3 CoA + 3 H2O + 6 NADP+ + tetracosanoate (n-C24:0) in the cytoplasm. fatty acid synthase (n-C24:0), lumped reaction (EC 1.3.1.38), no gene assigned. PMID 11113186.
- 3 H+ + Malonyl-CoA + 2 NADPH + tetracosanoate (n-C24:0) <=> CO2 + CoA + H2O + hexacosanoate (n-C26:0) + 2 NADP+ in the cytoplasm. fatty acid synthase (n-C26:0) (EC 1.3.1.38), no gene assigned. PMID 11113186.
- ATP + CoA + Hexadecenoate (n-C16:1) <=> AMP + Hexadecenoyl-CoA (n-C16:1CoA) + Diphosphate in the cytoplasm. fatty-acid--CoA ligase (hexadecenoate) (EC 6.2.1.3), no gene assigned.
- H+ + NADPH + O2 + Palmitoyl-CoA (n-C16:0CoA) <=> 2 H2O + Hexadecenoyl-CoA (n-C16:1CoA) + NADP+ in the cytoplasm. Palmitoyl-CoA desaturase (n-C16:0CoA -> n-C16:1CoA) (EC 1.14.19.1), no gene assigned.
- ATP + CoA + Hexadecenoate (n-C16:1) <=> AMP + Hexadecenoyl-CoA (n-C16:1CoA) + Diphosphate in the cytoplasm. fatty-acid--CoA ligase (hexadecenoate) (EC 6.2.1.3), no gene assigned.
- ATP + CoA + Hexadecenoate (n-C16:1) <=> AMP + Hexadecenoyl-CoA (n-C16:1CoA) + Diphosphate in the cytoplasm. fatty-acid--CoA ligase (hexadecenoate) (EC 6.2.1.3), no gene assigned.
- 4 H+ + Malonyl-CoA + 3 NADPH + O2 + tetradecanoate (n-C14:0) <=> CO2 + CoA + 3 H2O + Hexadecenoate (n-C16:1) + 3 NADP+ in the cytoplasm. fatty acid synthase (n-C16:1), no gene assigned. PMID 10850979.
- ATP + CoA + Hexadecanoate (n-C16:0) <=> AMP + Palmitoyl-CoA (n-C16:0CoA) + Diphosphate in the cytoplasm. fatty-acid--CoA ligase (hexadecanoate) (EC 6.2.1.3), no gene assigned.
- 3 H+ + Malonyl-CoA + 2 NADPH + Tetradecanoyl-CoA (n-C14:0CoA) <=> CO2 + CoA + H2O + 2 NADP+ + Palmitoyl-CoA (n-C16:0CoA) in the cytoplasm. fatty-acyl-CoA synthase (n-C16:0CoA) (EC 2.3.1.86), no gene assigned.
- ATP + CoA + Hexadecanoate (n-C16:0) <=> AMP + Palmitoyl-CoA (n-C16:0CoA) + Diphosphate in the cytoplasm. fatty-acid--CoA ligase (hexadecanoate) (EC 6.2.1.3), no gene assigned.
- ATP + CoA + Hexadecanoate (n-C16:0) <=> AMP + Palmitoyl-CoA (n-C16:0CoA) + Diphosphate in the cytoplasm. fatty-acid--CoA ligase (hexadecanoate) (EC 6.2.1.3), no gene assigned.
- 3 H+ + Malonyl-CoA + 2 NADPH + tetradecanoate (n-C14:0) <=> CO2 + CoA + H2O + Hexadecanoate (n-C16:0) + 2 NADP+ in the cytoplasm. fatty acid synthase (n-C16:0) (EC 2.3.1.86), no gene assigned.
- ATP + CoA + tetradecenoate (n-C14:1) <=> AMP + Diphosphate + Tetradecenoyl-CoA (n-C14:1CoA) in the cytoplasm. fatty-acid--CoA ligase (tetradecenoate) (EC 6.2.1.3), no gene assigned.
- H+ + NADPH + O2 + Tetradecanoyl-CoA (n-C14:0CoA) <=> 2 H2O + NADP+ + Tetradecenoyl-CoA (n-C14:1CoA) in the cytoplasm. Myristicoyl-CoA desaturase (n-C14:0CoA -> n-C14:1CoA), no gene assigned.
- ATP + CoA + tetradecenoate (n-C14:1) <=> AMP + Diphosphate + Tetradecenoyl-CoA (n-C14:1CoA) in the cytoplasm. fatty-acid--CoA ligase (tetradecenoate) (EC 6.2.1.3), no gene assigned.
- ATP + CoA + tetradecenoate (n-C14:1) <=> AMP + Diphosphate + Tetradecenoyl-CoA (n-C14:1CoA) in the cytoplasm. fatty-acid--CoA ligase (tetradecenoate) (EC 6.2.1.3), no gene assigned.
- Dodecanoate (n-C12:0) + 4 H+ + Malonyl-CoA + 3 NADPH + O2 <=> CO2 + CoA + 3 H2O + 3 NADP+ + tetradecenoate (n-C14:1) in the cytoplasm. fatty acid synthase (n-C14:1), no gene assigned. PMID 10850979.
- ATP + CoA + tetradecanoate (n-C14:0) <=> AMP + Diphosphate + Tetradecanoyl-CoA (n-C14:0CoA) in the cytoplasm. fatty-acid--CoA ligase (tetradecanoate) (EC 6.2.1.3), no gene assigned.
- Dodecanoyl-CoA (n-C12:0CoA) + 3 H+ + Malonyl-CoA + 2 NADPH <=> CO2 + CoA + H2O + 2 NADP+ + Tetradecanoyl-CoA (n-C14:0CoA) in the cytoplasm. fatty-acyl-CoA synthase (n-C14:0CoA) (EC 2.3.1.86), no gene assigned.
- ATP + CoA + tetradecanoate (n-C14:0) <=> AMP + Diphosphate + Tetradecanoyl-CoA (n-C14:0CoA) in the cytoplasm. fatty-acid--CoA ligase (tetradecanoate) (EC 6.2.1.3), no gene assigned.
- ATP + CoA + tetradecanoate (n-C14:0) <=> AMP + Diphosphate + Tetradecanoyl-CoA (n-C14:0CoA) in the cytoplasm. fatty-acid--CoA ligase (tetradecanoate) (EC 6.2.1.3), no gene assigned.
- Dodecanoate (n-C12:0) + 3 H+ + Malonyl-CoA + 2 NADPH <=> CO2 + CoA + H2O + 2 NADP+ + tetradecanoate (n-C14:0) in the cytoplasm. fatty acid synthase (n-C14:0) (EC 2.3.1.86), no gene assigned.
- 3 H+ + Malonyl-CoA + 2 NADPH + Octanoyl-CoA (n-C8:0CoA) <=> CO2 + CoA + Decanoyl-CoA (n-C10:0CoA) + H2O + 2 NADP+ in the cytoplasm. fatty acyl-CoA synthase (n-C10:0CoA) (EC 2.3.1.86), no gene assigned.
- Decanoyl-CoA (n-C10:0CoA) + 3 H+ + Malonyl-CoA + 2 NADPH <=> CO2 + CoA + Dodecanoyl-CoA (n-C12:0CoA) + H2O + 2 NADP+ in the cytoplasm. fatty-acyl-CoA synthase (n-C12:0CoA) (EC 2.3.1.86), no gene assigned.
- Acetyl-CoA + 9 H+ + 3 Malonyl-CoA + 6 NADPH <=> 3 CO2 + 3 CoA + 3 H2O + 6 NADP+ + Octanoyl-CoA (n-C8:0CoA) in the cytoplasm. fatty acyl-CoA synthase (n-C8:0CoA), lumped reaction (EC 2.3.1.86), no gene assigned.
- Acetyl-CoA + 8 H+ + 3 Malonyl-CoA + 6 NADPH <=> 3 CO2 + 4 CoA + 2 H2O + 6 NADP+ + octanoate (n-C8:0) in the cytoplasm. fatty acid synthase (n-C8:0), lumped reaction (EC 2.3.1.86), no gene assigned.
- Acetyl-CoA + ATP + Bicarbonate <=> ADP + H+ + Malonyl-CoA + Phosphate in the mitochondrion. Acetyl-Coa carboxylase, mitochondrial (EC 6.4.1.2), no gene assigned. PMID 14761959.
- acyl carrier protein + Malonyl-CoA <=> CoA + Malonyl-[acyl-carrier protein] in the mitochondrion. Malonyl-CoA-ACP transacylase, mitochondrial (EC 2.3.1.39), no gene assigned. PMID 15387819.
- 3 H+ + Malonyl-[acyl-carrier protein] + 2 NADPH + Octanoyl-ACP (n-C8:0ACP) <=> acyl carrier protein + CO2 + Decanoyl-ACP (n-C10:0ACP) + H2O + 2 NADP+ in the mitochondrion. fatty-acyl-ACP synthase (n-C10:0ACP), mitochondrial (EC 2.3.1.39), no gene assigned. PMID 15387819.
- acyl carrier protein + Acetyl-CoA <=> Acetyl-ACP + CoA in the mitochondrion. Acetyl-CoA ACP transacylase (EC 2.3.1.39), no gene assigned. PMID 15387819.
- Acetyl-ACP + 9 H+ + 3 Malonyl-[acyl-carrier protein] + 6 NADPH <=> 3 acyl carrier protein + 3 CO2 + 3 H2O + 6 NADP+ + Octanoyl-ACP (n-C8:0ACP) in the mitochondrion. fatty acyl-ACP synthase (n-C8:0ACP), mitochondrial, lumped reaction (EC 2.3.1.39), no gene assigned. PMID 15387819.
- Decanoyl-ACP (n-C10:0ACP) + 3 H+ + Malonyl-[acyl-carrier protein] + 2 NADPH <=> acyl carrier protein + CO2 + Dodecanoyl-ACP (n-C12:0ACP) + H2O + 2 NADP+ in the mitochondrion. fatty-acyl-ACP synthase (n-C12:0ACP), mitochondrial (EC 2.3.1.39), no gene assigned. PMID 15387819.
- Dodecanoyl-ACP (n-C12:0ACP) + 3 H+ + Malonyl-[acyl-carrier protein] + 2 NADPH <=> acyl carrier protein + CO2 + H2O + Myristoyl-ACP (n-C14:0ACP) + 2 NADP+ in the mitochondrion. fatty-acyl-ACP synthase (n-C14:0ACP), mitochondrial (EC 2.3.1.39), no gene assigned. PMID 15387819.
- Dodecanoyl-ACP (n-C12:0ACP) + 4 H+ + Malonyl-[acyl-carrier protein] + 3 NADPH + O2 <=> acyl carrier protein + CO2 + 3 H2O + 3 NADP+ + cis-tetradec-7-enoyl-[acyl-carrier protein] (n-C14:1) in the mitochondrion. fatty-acyl-ACP synthase (n-C14:1ACP), mitochondrial (EC 2.3.1.39), no gene assigned. PMID 15387819.
- 3 H+ + Malonyl-[acyl-carrier protein] + Myristoyl-ACP (n-C14:0ACP) + 2 NADPH <=> acyl carrier protein + CO2 + H2O + 2 NADP+ + Palmitoyl-ACP (n-C16:0ACP) in the mitochondrion. fatty-acyl-ACP synthase (n-C16:0ACP), mitochondrial (EC 2.3.1.39), no gene assigned. PMID 15387819.
- 4 H+ + Malonyl-[acyl-carrier protein] + Myristoyl-ACP (n-C14:0ACP) + 3 NADPH + O2 <=> acyl carrier protein + CO2 + 3 H2O + cis-hexadec-9-enoyl-[acyl-carrier protein] (n-C16:1) + 3 NADP+ in the mitochondrion. fatty-acyl-ACP synthase (n-C16:1ACP), mitochondrial (EC 2.3.1.39), no gene assigned. PMID 15387819.
- 3 H+ + Malonyl-[acyl-carrier protein] + 2 NADPH + Palmitoyl-ACP (n-C16:0ACP) <=> acyl carrier protein + CO2 + H2O + 2 NADP+ + Octadecanoyl-ACP (n-C18:0ACP) in the mitochondrion. fatty-acyl-ACP synthase (n-C18:0ACP), mitochondrial (EC 2.3.1.39), no gene assigned. PMID 15387819.
- 4 H+ + Malonyl-[acyl-carrier protein] + 3 NADPH + O2 + Palmitoyl-ACP (n-C16:0ACP) <=> acyl carrier protein + CO2 + 3 H2O + 3 NADP+ + cis-octadec-11-enoyl-[acyl-carrier protein] (n-C18:1) in the mitochondrion. fatty-acyl-ACP synthase (n-C18:1ACP), mitochondrial (EC 2.3.1.39), no gene assigned. PMID 15387819.
- 5 H+ + Malonyl-[acyl-carrier protein] + 4 NADPH + 2 O2 + Palmitoyl-ACP (n-C16:0ACP) <=> acyl carrier protein + CO2 + 5 H2O + 4 NADP+ + Octadecynoyl-ACP (n-C18:2ACP) in the mitochondrion. fatty-acyl-ACP synthase (n-C18:2ACP), mitochondrial (EC 2.3.1.39), no gene assigned. PMID 15387819.
- ATP + CoA + Decanoate (n-C10:0) <=> AMP + Decanoyl-CoA (n-C10:0CoA) + Diphosphate in the peroxisome. fatty-acid--CoA ligase (decanoate), peroxisomal (EC 6.2.1.3), no gene assigned.
- ATP + CoA + Dodecanoate (n-C12:0) <=> AMP + Dodecanoyl-CoA (n-C12:0CoA) + Diphosphate in the peroxisome. fatty-acid--CoA ligase (dodecanoate), peroxisomal (EC 6.2.1.3), no gene assigned.
- ATP + CoA + tetradecanoate (n-C14:0) <=> AMP + Diphosphate + Tetradecanoyl-CoA (n-C14:0CoA) in the peroxisome. fatty-acid--CoA ligase (tetradecanoate), peroxisomal (EC 6.2.1.3), no gene assigned.
- ATP + CoA + tetradecenoate (n-C14:1) <=> AMP + Diphosphate + Tetradecenoyl-CoA (n-C14:1CoA) in the peroxisome. fatty-acid--CoA ligase (tetradecenoate), peroxisomal (EC 6.2.1.3), no gene assigned.
- ATP + CoA + Hexadecanoate (n-C16:0) <=> AMP + Palmitoyl-CoA (n-C16:0CoA) + Diphosphate in the peroxisome. fatty-acid--CoA ligase (hexadecanoate), peroxisomal (EC 6.2.1.3), no gene assigned.
- ATP + CoA + Hexadecenoate (n-C16:1) <=> AMP + Hexadecenoyl-CoA (n-C16:1CoA) + Diphosphate in the peroxisome. fatty-acid--CoA ligase (hexadecenoate), peroxisomal (EC 6.2.1.3), no gene assigned.
- ATP + CoA + tetracosanoate (n-C24:0) <=> AMP + Diphosphate + tetracosanoyl-CoA (n-C24:0CoA) in the peroxisome. fatty-acid--CoA ligase (n-C24:0), peroxisomal, no gene assigned.
- ATP + CoA + hexacosanoate (n-C26:0) <=> AMP + Hexacosanoyl-CoA (n-C26:0CoA) + Diphosphate in the peroxisome. fatty-acid--CoA ligase (n-C26:0), peroxisomal, no gene assigned.
- ATP + CoA + octanoate (n-C8:0) <=> AMP + Octanoyl-CoA (n-C8:0CoA) + Diphosphate in the peroxisome. fatty-acid--CoA ligase (octanoate), peroxisomal (EC 6.2.1.3), no gene assigned.

Subsystem: Fatty Acid Biosynthesis